Organism: Legionella pneumophila (strain Lens)

Sub-pathway: protoheme from protoporphyrin-IX
Step 1 of 1: Ferrochelatase, gene hemH (lpl0468), UniProt Q5WZB4, EC 4.98.1.1
  heme b + 2 H(+) = protoporphyrin IX + Fe(2+) [RHEA:22584]
  Location: Cytoplasm
  Function: Catalyzes the ferrous insertion into protoporphyrin IX.
  Evidence for the pathway: by sequence model

Pathway: protoheme biosynthesis (porphyrin-containing compound metabolism) in Legionella pneumophila (strain Lens).
